MNXR205584: reaction in the MetaNetX namespace

Reaction: 13'-carboxy-alpha-tocopherol [side 1] = 13'-carboxy-alpha-tocopherol [side 2]
Mass and charge balanced. Transport between compartments.
Compounds:
- 13'-carboxy-alpha-tocopherol (MNXM33313; chebi:145207), C29H48O4, charge 0, SMILES CC1=C(C)C2=C(CC[C@](C)(CCC[C@@H](C)CCC[C@@H](C)CCCC(C)C(=O)O)O2)C(C)=C1O

The same reaction in each source database:
- VMH HMR_6480: 13-carboxy-alpha-tocopherol [endoplasmic reticulum] => 13-carboxy-alpha-tocopherol [cytosol]
- VMH HMR_6481: 13-carboxy-alpha-tocopherol [cytosol] => 13-carboxy-alpha-tocopherol [mitochondrion]
